Pathway figure: The Dendrobium catenatum Lindl. genome sequence provides insights into polysaccharide synthase, floral development and adaptive evolution
Paper: The Dendrobium catenatum Lindl. genome sequence provides insights into polysaccharide synthase, floral development and adaptive evolution. Guo-Qiang Zhang, et al. Sci Rep. 2016;6:19029. PMC4709516, F3
Automatic matches of the figure's words to Homo sapiens gene names (unchecked): FRK, GLC1P, GAL

Caption: The biosynthetic pathway was modified according to the pathways proposed in Amorphophallus konjac. GM or GGM biosynthesis is supposed to be generated from sucrose, mainly produced by photosynthesis in the leaf tissue (). The enzymes indicated in red are highly expressed in the stem. Only abbreviations of gene names are shown: Csl, Cellulose synthase like gene; FRK, fructokinase; Fru, fructose; Fru-6-P, Fructose-6-phosphate; GGP, GDP-glucose-pyrophosphorylase; GMPP, GDP-mannose pyrophosphorylase; GT, glycosyltransferase; HXK, hexokinase; INV, invertase; MSR, mannan synthesis-related; PGI, phosphoglucose isomerase; PGM, phosphoglucomutase; PMI, phosphomannose isomerase; PMM, phosphomannomutase; RWA, Reduced Wall Acetylation proten; SuS, sucrose synthase; UGE, UDP-galactose epimerase; UGP, UDP-glucose pyrophosphorylase.
